SB 277011-A
Type: synthetic organic

Targets:
5-HT1D receptor [HTR1D] (antagonist; pKi 5.8; human; PMID 10945872)
5-HT2B receptor [HTR2B] (antagonist; pKi 5.9; human; PMID 10945872)
D3 receptor [DRD3] (antagonist, selective; pKi 8.0; human; PMID 10945872)